Arginine and Proline Metabolism in Lactiplantibacillus plantarum WCFS1
Subsystem of OptFlux repository model iBT721, a genome-scale metabolic model of Lactiplantibacillus plantarum WCFS1. It holds 4 reactions and 4 genes.

1. acetylornithine deacetylase, EC 3.5.1.16
   N2 Acetyl L ornithine + H2O -> Acetate + L Ornithine  (cytosol)
   Genes: lp_0488

2. ornithine carbamoyltransferase, EC 2.1.3.3
   Carbamoyl phosphate + L Ornithine <-> L Citrulline + H + Phosphate  (cytosol)
   Genes: lp_0532

3. Arginyl tRNA synthetase, EC 6.1.1.19
   L Arginine + ATP + tRNA Arg -> AMP + L Arginyl tRNA Arg + H + Diphosphate  (cytosol)
   Genes: lp_1391

4. methylthioadenosine nucleosidase, EC 3.2.2.16
   5 Methylthioadenosine + H2O -> 5 Methylthio D ribose + Adenine  (cytosol)
   Genes: lp_2181

Genes: lp_0488, lp_1391, lp_2181, lp_0532